DMG-MINO
KEGG compound C12011
Also called: 9-(N,N-Dimethylglycylamido)minocycline

Properties
- Formula: C27H35N5O8
- Exact mass: 557.2486
- Mol weight: 557.5955

Classification
- Lipids > PK  Polyketides > PK07 Linear tetracyclines

Cross-references
- CAS: 151922-16-6
- PubChem: 14169
- ChEBI: 29569
- LIPIDMAPS: LMPK07000009
- 3DMET: B04410
- NIKKAJI: J556.658D
